Left side:
- succinyl phosphate [succinyl phosphate(3−)]: CHEBI:747597; formula C4H4O7P, charge -3
- H2O [water]: CHEBI:15377; formula H2O, charge 0; SMILES O
Right side:
- succinate [succinate(2−)]: CHEBI:30031; formula C4H4O4, charge -2; SMILES O=C([O-])CCC(=O)[O-]
- phosphate [hydrogenphosphate]: CHEBI:43474; formula HO4P, charge -2; SMILES O=P([O-])([O-])O
- H(+) [hydron]: CHEBI:15378; formula H, charge 1; SMILES [H+]
Status: approved, chemically balanced.

These participants make up RHEA:87223: succinyl phosphate + H2O = succinate + phosphate + H(+)
Comment: Published in: Berti, A., Stefani, M., Liguri, G., Camici, G., Manao, G. and Ramponi, G. Acylphosphatase action on dicarboxylic acylphosphates. Ital. J. Biochem. (1977) 26:377-378.
Specific form of: an acyl phosphate + H2O = a carboxylate + phosphate + H(+) (RHEA:14965)
